# Developmental delay with sleep apnea
KEGG disease H03110
Category: Nervous system disease

Developmental delay with sleep apnea (DDSA) is a rare monogenic channelopathy caused by gain-of-function mutations in KCNK3. DDSA is characterized by hypotonia, global developmental delay, central and/or obstructive sleep apnea, and feeding difficulties. KCNK3 encodes TASK-1, a K+ channel that is implicated in the control of breathing.

Genes
- KCNK3 (potassium two pore domain channel subfamily K member 3)

Classification
- Human diseases in ICD-11 classification > 08 Diseases of the nervous system > 8E7Y  Other specified diseases of the nervous system

Cross-references
- ICD-11: 8E7Y
- OMIM: 621402

References
- Sormann J et al. Gain-of-function mutations in KCNK3 cause a developmental disorder with sleep apnea. Nat Genet 54:1534-1543 (2022) doi:10.1038/s41588-022-01185-x
